hsa-miR-423-5p
Organism: Homo sapiens
Identifier: MIMAT0004748

Regulation collected from pathway and interaction resources:
NFE2 (Transcription factor NF-E2 45 kDa subunit) induces transcription of hsa-miR-423-5p [TransmiR; PMID 28411267]